Type: protein
Organism: Homo sapiens

Curated causal relations that act on it:
- SMAD6 (SMAD family member 6) up-regulates [this protein] by binding.
  Evidence (PMID 19352540; Homo sapiens): Mad6-pellino-1 interaction abrogated signaling mediated by a complex of irak1.
- EGFR (Epidermal growth factor receptor) up-regulates the activity of [this protein] by phosphorylation at Tyr154 (PPFTARIyAAGFDSS), Thr264 (EGLSHTPtVKHLEAL).
  Evidence (PMID 36841821; Homo sapiens, MDA-MB-231 cell): EGFR is positively correlated with [this protein] expression in breast cancers, and its activation led to the phosphorylation of [this protein] at Tyr154 and Thr264, which subsequently activated its E3 ubiquitin ligase. EGFR phosphorylated [this protein] leading to its K63-linked auto-ubiquitination.
  Evidence (PMID 36841821; Homo sapiens, MDA-MB-231 cell): EGFR is positively correlated with [this protein] expression in breast cancers, and its activation led to the phosphorylation of [this protein] at Tyr154 and Thr264, which subsequently activated its E3 ubiquitin ligase.
- IRAK1 (Interleukin-1 receptor-associated kinase 1) up-regulates the activity of [this protein] by phosphorylation at Ser82 (HSISYTLsRAQTVVV), Ser293 (FNTLAFPsMKRKDVV), Ser78 (NKDQHSIsYTLSRAQ), Ser76 (ISNKDQHsISYTLSR), Thr86 (YTLSRAQtVVVEYTH), Thr80 (DQHSISYtLSRAQTV), Thr288 (QCPVGFNtLAFPSMK).
  Evidence (PMID 19264966; in vitro): The E3 ubiquitin ligase Pellino can be activated by phosphorylation in vitro, catalyzed by IL-1 receptor-associated kinase 1 (IRAK1) or IRAK4. Here, we show that phosphorylation enhances the E3 ligase activity of Pellino 1. Unusually, the full activation of Pellino 1 can be achieved by phosphorylating any one of several different sites (Ser-76, Thr-86, Thr-288, or Ser-293) or a combination of other sites (Ser-78, Thr-80, and Ser-82). Here, we show that Pellino is phosphorylated at multiple sites by IRAK1 and IRAK4 and that activation can be achieved by phosphorylating any one of several sites or a combination of other sites.
  Evidence (PMID 12496252; Homo sapiens, HEK-293 cell): In this article we demonstrate that pellino 1 is phosphorylated at multiple sites by irak1 or irak4 in vitro. The key residues involved in activation are located between residues 76 and 86 (ser-76, ser-78, thr-80, ser-82, and thr-86) and at thr-288 and ser-293, just n-terminal to the ring-like domain that carries the e3 ligase activity. Unusually, we found that the phosphorylation of ser-76 or thr-288 or ser-293 alone was sufficient for maximal activation
- IRAK4 (Interleukin-1 receptor-associated kinase 4) up-regulates the activity of [this protein] by phosphorylation at Thr80 (DQHSISYtLSRAQTV), Thr86 (YTLSRAQtVVVEYTH), Ser82 (HSISYTLsRAQTVVV), Ser293 (FNTLAFPsMKRKDVV), Ser76 (ISNKDQHsISYTLSR), Thr288 (QCPVGFNtLAFPSMK), Ser78 (NKDQHSIsYTLSRAQ).
  Evidence (PMID 19264966; in vitro): The E3 ubiquitin ligase Pellino can be activated by phosphorylation in vitro, catalyzed by IL-1 receptor-associated kinase 1 (IRAK1) or IRAK4. Here, we show that phosphorylation enhances the E3 ligase activity of Pellino 1. Unusually, the full activation of Pellino 1 can be achieved by phosphorylating any one of several different sites (Ser-76, Thr-86, Thr-288, or Ser-293) or a combination of other sites (Ser-78, Thr-80, and Ser-82). Here, we show that Pellino is phosphorylated at multiple sites by IRAK1 and IRAK4 and that activation can be achieved by phosphorylating any one of several sites or a combination of other sites.
- DAPK1 (Death-associated protein kinase 1) destabilizes [this protein] by phosphorylation at Ser39 (GDRGRRKsRFALFKR).
  Evidence (PMID 33052227; Homo sapiens, HK-2 cell): DAPK1, which directly binds to and phosphorylates Pellino1 at Ser39, leading to Pellino1 poly-ubiquitination and turnover.

Regulated entity: PELI1
Identifier: Q96FA3
Protein name: E3 ubiquitin-protein ligase pellino homolog 1